Curated chemical-gene interactions, Comparative Toxicogenomics Database
Organism: Gasterosteus aculeatus

The compound results in increased expression of mRNA:
- ESR1 (PMID 26032098)

Compound: 4-nonylphenol (MeSH C041594)
